A KEGG ortholog group

## Diseases
  Retinitis pigmentosa (H00527)
  Deafness, autosomal recessive (H00605)
  Usher syndrome (H00779)

## Functional classification
  KEGG Orthology (KO) > Brite Hierarchies > Protein families: signaling and cellular processes > Cilium and associated proteins
  Cilium and associated proteins > Primary cilia and associated proteins > USH complex and associated proteins

Name of this ortholog: clarin
KEGG ortholog K23841
Symbol: CLRN

## Genes in model organisms
  Homo sapiens (human): CLRN3, CLRN2, CLRN1
  Mus musculus (house mouse): Clrn3, Clrn1, Clrn2
  Drosophila melanogaster (fruit fly): CG1103
  Caenorhabditis elegans (nematode): Y67D8C.22
  Rattus norvegicus (rat): Clrn1, Clrn3, Clrn2
  Danio rerio (zebrafish): clrn3, clrn1, clrn2

## Cross-references
  TC: 9.A.46.1

## References
  Joensuu T et al. Mutations in a novel gene with transmembrane domains underlie Usher syndrome type 3. Am J Hum Genet 69:673-84 (2001) doi:10.1086/323610
  Dunbar LA et al. Clarin-2 is essential for hearing by maintaining stereocilia integrity and function. EMBO Mol Med 11:e10288 (2019) doi:10.15252/emmm.201910288
